Regulon: IolR regulon
Species: Mycobacterium vanbaalenii PYR-1
Database: RegPrecise 3
Biological process: Inositol utilization
Regulator family: GntR/Others
Regulator locus tag: Mvan_4015
Regulog: IolR - Mycobacteriaceae
Regulator type: Transcription factor
Size: 9 genes in 3 operons
Method: comparative genomics reconstruction; positions are relative to the first gene's start codon

Regulated operons:
Operon iolR
  Sites: GCCATGTCAAGACTTTGT at -98 (score 3.8); ACTTTGTCCTGACATTCT at -87 (score 5.4)
  iolR (Mvan_4015): Inositol utilization transcriptional regulator, GntR family
Operon iolTA-iolTB-iolTC
  Site: CTAATGTCAGGACAAAGT at -130 (score 5.2)
  iolTA (Mvan_4011): Inositol ABC transport system sugar-binding protein
  iolTB (Mvan_4010): Inositol ABC transport system permease protein
  iolTC (Mvan_4009): Inositol ABC transport system ATP-binding protein
Operon iolC-iolJ-iolB-iolD-iolG
  Sites: AGAATGTCAGGACAAAGT at -91 (score 5.4); ACAAAGTCTTGACATGGC at -80 (score 3.8)
  iolC (Mvan_4016): 5-keto-2-deoxygluconokinase (EC 2.7.1.92)
  iolJ (Mvan_4017): 5-keto-2-deoxy-D-gluconate-6 phosphate aldolase (EC 4.1.2.29)
  iolB (Mvan_4018): 5-deoxy-glucuronate isomerase (EC 5.3.1.-)
  iolD (Mvan_4019): Epi-inositol hydrolase (EC 3.7.1.-)
  iolG (Mvan_4020): Myo-inositol 2-dehydrogenase (EC 1.1.1.18)
